Aerobic exercise and NBS superfood supplementation modulate iron-related biomarkers in methadone treated men in randomized double blind controlled trial
Aerobic exercise and NBS superfood supplementation modulate iron-related biomarkers in methadone treated men in randomized double blind controlled trial. Fatemeh OmidAli, et al. Sci Rep. 2026;16(NA). PMC12820270, F6

Proposed cellular pathway illustrating how aerobic exercise and NBS supplementation counteract methadone-induced ferroptosis by enhancing GPX4 activity, reducing SLC7A11 and ferritin, and modulating inflammation

Possible Homo sapiens genes, matched automatically to the figure's text: GPX4, SLC7A11, TNF
